CES2 (Homo sapiens): relations recorded in HumanCyc
Pathway Commons derived these pairs by rule from the database's reactions. Any PMIDs belong to those reactions, and may not test the pair.

CES2 catalyses a step that precedes the step catalysed by ACSBG1; ACSBG2; ACSL1 [PMID 10548543]; ADH7; HSD17B6; RBP4 [PMID 2444024]; RDH16 [PMID 9677409]; SDR16C5 [PMID 18926804]; SLC27A2 [PMID 10198260]; SULT1C3; SULT1E1.
CES2 controls consumption of (-)-methyl jasmonate; Benzyl-6-hydroxy-2-cyclohexene-on-oyl; all-trans-retinyl palmitate; carboxylic ester; methyl (indol-3-yl)acetate; methyl salicylate.
CES2 controls production of alcohol; benzyl alcohol; carboxylic acid anion; hexadecanoate; indole-3-acetate; jasmonate(1-); methanol [PMID 7980644, 9169443, 12725862]; retinol; salicyl alcohol; salicylate [PMID 5013373, 7206363, 9144407, 16837570, 16858120, 16943252 and 2 more].